Kinetic measurements of one enzymatic reaction
Escherichia coli: L-threonine 3-dehydrogenase (EC 1.1.1.103), tdh (P07913). Source: L-threonine dehydrogenase. Purification and properties of the homogeneous enzyme from Escherichia coli K-12 (PMID 6780553).
  forward direction; Vmax 0.000931 mol s^-1 g^-1, concentration(L-Threonine amide) 0.125 M, concentration(NAD+) 0.005 M

Reaction: NAD+ + L-Threonine amide <-> NADH + H+ + L-2-Amino-3-oxobutyramide (SABIO-RK)